TLR4 transactivation of TGFBR
Transforming growth factor-β receptors: versatile mechanisms of ligand activation. Zheng-Jie Chia, et al. Acta Pharmacol Sin. 2024 Feb 13;45(7). PMC11192764, F5

Lipopolysaccharides (LPS)-bound toll-like receptor 4 (TLR4) activates matrix metalloproteinase-2 (MMP-2) but not matrix metalloproteinase (MMP)-9 to hydrolyze latency associated peptide (LAP). Hydrolyzed LAP loses the ability to maintain the latency of mature transforming growth factor (TGF)-β, allowing the release of mature TGF-β to activate transforming growth factor-β receptor (TGFBR), thereby relaying the signal from the TLR4 signaling pathway to the TGFBR signaling pathway

Text mining of the figure suggests these Homo sapiens genes: IRF6, MMP2, TLR4, LAP, ACP2, TGFB1, PICALM, LAP3, PDON2, TGFB2, TGFB3
